Possible Homo sapiens genes, matched automatically to the figure's text: PDK1, MTOR, GSK3B, CTNNB1, CCND1

Caption: Summary of the inhibitory effect of ILQ on PI3K/Akt/mTOR pathway members.Abbreviation: ILQ, isoliquiritigenin.
Paper: Effects of isoliquiritigenin on ovarian cancer cells. Nan Li, et al. Onco Targets Ther. 2018;11:1633-1642. PMC5868625, F6
Pathway figure: Summary of the inhibitory effect of ILQ on PI3K/Akt/mTOR pathway members.Abbreviation: ILQ, isoliquiritigenin
